MNXR184343: reaction in the MetaNetX namespace

Reaction: (5Z,8Z,11Z,14Z)-eicosatetraenoate (MNXM1107770) + a reduced two electron carrier (MNXM36) + O2 (MNXM735438) = (15S)-hydroxy-(5Z,8Z,11Z,13E)-eicosatetraenoate (MNXM2059) + Acceptor (MNXM8975) + H2O (WATER)
Not balanced or not checked.
Compounds:
- (5Z,8Z,11Z,14Z)-eicosatetraenoate (MNXM1107770; chebi:32395), C20H31O2, charge -1, SMILES CCCCC/C=C\C/C=C\C/C=C\C/C=C\CCCC(=O)[O-]
- a reduced two electron carrier (MNXM36; metacycM:Donor-H2), H4*, charge 0, SMILES [H][*]([H])([H])[H]
- O2 (MNXM735438; chebi:15379), O2, charge 0, SMILES O=O
- (15S)-hydroxy-(5Z,8Z,11Z,13E)-eicosatetraenoate (MNXM2059; chebi:57409), C20H31O3, charge -1, SMILES CCCCC[C@H](O)/C=C/C=C\C/C=C\C/C=C\CCCC(=O)[O-]
- Acceptor (MNXM8975; keggC:C00028)
- H2O (WATER; mnx:WATER), H2O, charge 0, SMILES [H]O[H]

The same reaction in each source database:
- ModelSEED rxn41973: O2 + Arachidonate + Donor-H2 = H2O + 15(S)-HETE + Acceptor
